Lipopolysaccharide Biosynthesis / Recycling in Escherichia coli W
Subsystem of iECW_1372, a genome-scale metabolic model of Escherichia coli W. It holds 56 reactions and 43 genes.

- ATP [cytosol] + Core oligosaccharide lipid A [cytosol] + H2O [cytosol] → ADP [cytosol] + Core oligosaccharide lipid A [periplasm] + H+ [cytosol] + Phosphate [cytosol]. Core oligosaccharide lipid A transport via ABC system (periplasm), encoded by msbA.
- Core oligosaccharide lipid A + Undecaprenyl diphosphate → Core oligosaccharide lipid A diphosphate + Undecaprenyl phosphate in the periplasm. Lipid A core kinase (periplasm), encoded by lpxT.
- ATP [cytosol] + Core oligosaccharide lipid A diphosphate [periplasm] + H2O [cytosol] → ADP [cytosol] + Core oligosaccharide lipid A diphosphate [extracellular space] + H+ [cytosol] + Phosphate [cytosol]. Core oligosaccharide lipid A diphosphate transport via ABC system (periplasm to extracellular), encoded by lptA and lptB and lptC and lptF and lptG.
- Undecaprenyl phosphate [periplasm] → Undecaprenyl phosphate [cytosol]. Undecaprenyl phosphate transport (cytoplasm to periplasm), no gene assigned.
- Undecaprenyl phosphate + Uridine 5''-diphospho-{beta}-4-deoxy-4-formamido-L-arabinose → Undecaprenyl phosphate-4-amino-4-formyl-L-arabinose + UDP in the cytosol. Undecaprenyl phosphate-L-Ara4FN transferase, encoded by arnC.
- H2O + Undecaprenyl phosphate-4-amino-4-formyl-L-arabinose → Formate + Undecaprenyl phosphate-4-amino-4-deoxy-L-arabinose in the cytosol. Undecaprenyl phosphate-L-Ara4FN formylase, encoded by arnD.
- Undecaprenyl phosphate-4-amino-4-deoxy-L-arabinose [cytosol] → Undecaprenyl phosphate-4-amino-4-deoxy-L-arabinose [periplasm]. Transport (cytoplasm to periplasm), encoded by arnE and arnF.
- Core oligosaccharide lipid A + Undecaprenyl phosphate-4-amino-4-deoxy-L-arabinose → 4-Amino-4-deoxy-L-arabinose modified core oligosaccharide lipid A + Undecaprenyl phosphate in the periplasm. 4-amino-4-deoxy-L-arabinotransferase (LPS lipid A modification, periplasmic face of membrane)), encoded by arnT.
- 4-Amino-4-deoxy-L-arabinose modified core oligosaccharide lipid A [periplasm] + ATP [cytosol] + H2O [cytosol] → 4-Amino-4-deoxy-L-arabinose modified core oligosaccharide lipid A [extracellular space] + ADP [cytosol] + H+ [cytosol] + Phosphate [cytosol]. Arabinose modified core oligosaccharide lipid A transport via ABC system (periplasm to extracellular), encoded by lptA and lptB and lptC and lptF and lptG.
- ATP [cytosol] + Core oligosaccharide lipid A [periplasm] + H2O [cytosol] → ADP [cytosol] + Core oligosaccharide lipid A [extracellular space] + H+ [cytosol] + Phosphate [cytosol]. Core oligosaccharide lipid A transport via ABC system (periplasm to extracellular), encoded by lptA and lptB and lptC and lptF and lptG.
- Core oligosaccharide lipid A + H+ + Hexadecanoate (n-C16:0) → H2O + Hepta-acylated core oligosaccharide lipid A (E. coli) in the extracellular space. Core oligosaccharide lipid A:hexadecanoate transferase (n-C16:0) (extracellular membrane), encoded by pagP.
- ATP [cytosol] + (enterobacterial common antigen)x4 core oligosaccharide lipid A [periplasm] + H2O [cytosol] → ADP [cytosol] + (enterobacterial common antigen)x4 core oligosaccharide lipid A [extracellular space] + H+ [cytosol] + Phosphate [cytosol]. Enterobacterial common antigen (x4) core oligosaccharide lipid A transport via ABC system (periplasm to extracellular), encoded by lptA and lptB and lptC and lptF and lptG.
- Undecaprenyl-diphospho N-acetylglucosamine-N-acetylmannosaminuronate-N-acetamido-4,6-dideoxy-D-galactose [cytosol] → Undecaprenyl-diphospho N-acetylglucosamine-N-acetylmannosaminuronate-N-acetamido-4,6-dideoxy-D-galactose [periplasm]. Enterobacterial common antigen transferase (flippase, cytoplasm to periplasm), encoded by wzxE.
- 2 Undecaprenyl-diphospho N-acetylglucosamine-N-acetylmannosaminuronate-N-acetamido-4,6-dideoxy-D-galactose → (enterobacterial common antigen)x2 undecaprenyl-diphosphate + H+ + Undecaprenyl diphosphate in the periplasm. Enterobacterial common antigen polymerase (periplasm), encoded by wzyE and wzzE.
- (enterobacterial common antigen)x2 undecaprenyl-diphosphate + Undecaprenyl-diphospho N-acetylglucosamine-N-acetylmannosaminuronate-N-acetamido-4,6-dideoxy-D-galactose → (enterobacterial common antigen)x3 undecaprenyl-diphosphate + H+ + Undecaprenyl diphosphate in the periplasm. Enterobacterial common antigen polymerase (periplasm), encoded by wzyE and wzzE.
- (enterobacterial common antigen)x3 undecaprenyl-diphosphate + Undecaprenyl-diphospho N-acetylglucosamine-N-acetylmannosaminuronate-N-acetamido-4,6-dideoxy-D-galactose → (enterobacterial common antigen)x4 undecaprenyl-diphosphate + H+ + Undecaprenyl diphosphate in the periplasm. Enterobacterial common antigen polymerase (periplasm), encoded by wzyE and wzzE.
- Inner core oligosaccharide lipid A (E coli) + UDPglucose → Glucosyl-inner core oligosaccharide lipid A + H+ + UDP in the cytosol. Glucosyltransferase I (LPS core synthesis), encoded by waaG.
- ATP [cytosol] + H2O [cytosol] + KDO(2)-lipid IV(A) [periplasm] → ADP [cytosol] + H+ [cytosol] + KDO(2)-lipid IV(A) [extracellular space] + Phosphate [cytosol]. KDO(2)-lipid IV A transport via ABC system (periplasm to extracellular), encoded by lptA and lptB and lptC and lptF and lptG.
- D-Arabinose 5-phosphate + H2O + Phosphoenolpyruvate → 3-Deoxy-D-manno-octulosonate 8-phosphate + Phosphate in the cytosol. 3-deoxy -D-manno-octulosonic -acid 8-phosphate synthase (EC 2.5.1.55), encoded by kdsA.
- H2O + 3-Deoxy-D-manno-octulosonate 8-phosphate → 3-Deoxy-D-manno-2-octulosonate + Phosphate in the cytosol. 3-deoxy-manno-octulosonate-8-phosphatase (EC 3.1.3.45), encoded by kdsC.
- CTP + 3-Deoxy-D-manno-2-octulosonate → CMP-3-deoxy-D-manno-octulosonate + Diphosphate in the cytosol. 3-deoxy-manno-octulosonate cytidylyltransferase (EC 2.7.7.38), encoded by kdsB.
- CMP-3-deoxy-D-manno-octulosonate + 2,3,2'3'-Tetrakis(beta-hydroxymyristoyl)-D-glucosaminyl-1,6-beta-D-glucosamine 1,4'-bisphosphate → CMP + H+ + KDO-lipid IV(A) in the cytosol. 3-deoxy-D-manno-octulosonic acid transferase (EC 2.4.99.12), encoded by waaA.
- CMP-3-deoxy-D-manno-octulosonate + KDO-lipid IV(A) → CMP + H+ + KDO(2)-lipid IV(A) in the cytosol. 3-deoxy-D-manno-octulosonic acid transferase (EC 2.4.99.13), encoded by waaA.
- Dodecanoyl-ACP (n-C12:0ACP) + KDO(2)-lipid IV(A) → Acyl carrier protein + KDO(2)-lipid IV(A) with laurate in the cytosol. Endotoxin Synthesis (lauroyl transferase) (EC 2.3.1.241), encoded by lpxL.
- (R)-3-Hydroxytetradecanoyl-[acyl-carrier protein] + UDP-N-acetyl-D-glucosamine ⇌ Acyl carrier protein + UDP-3-O-(3-hydroxytetradecanoyl)-N-acetylglucosamine in the cytosol. UDP-N-acetylglucosamine acyltransferase (EC 2.3.1.129), encoded by acpP and lpxA.
- H2O + UDP-3-O-(3-hydroxytetradecanoyl)-N-acetylglucosamine → Acetate + UDP-3-O-(3-hydroxytetradecanoyl)-D-glucosamine in the cytosol. UDP-3-O-acetylglucosamine deacetylase (EC 3.5.1.108), encoded by lpxC.
- (R)-3-Hydroxytetradecanoyl-[acyl-carrier protein] + UDP-3-O-(3-hydroxytetradecanoyl)-D-glucosamine → Acyl carrier protein + H+ + UDP-2,3-bis(3-hydroxytetradecanoyl)glucosamine in the cytosol. UDP-3-O-(3-hydroxymyristoyl)glucosamine acyltransferase (EC 2.3.1.191), encoded by lpxD.
- 2,3-Bis(3-hydroxytetradecanoyl)-beta-D-glucosaminyl 1-phosphate + UDP-2,3-bis(3-hydroxytetradecanoyl)glucosamine → H+ + Lipid A Disaccharide + UDP in the cytosol. Lipid A disaccaride synthase (EC 2.4.1.182), encoded by lpxB.
- ATP + Lipid A Disaccharide → ADP + H+ + 2,3,2'3'-Tetrakis(beta-hydroxymyristoyl)-D-glucosaminyl-1,6-beta-D-glucosamine 1,4'-bisphosphate in the cytosol. Tetraacyldisaccharide 4'kinase (EC 2.7.1.130), encoded by lpxK.
- H2O + UDP-2,3-bis(3-hydroxytetradecanoyl)glucosamine → 2 H+ + 2,3-Bis(3-hydroxytetradecanoyl)-beta-D-glucosaminyl 1-phosphate + UMP in the cytosol. UDP-sugar hydrolase (EC 3.6.1.54), encoded by lpxH.
- KDO(2)-lipid IV(A) with laurate + Myristoyl-ACP (n-C14:0ACP) → Acyl carrier protein + KDO(2)-lipid (A) in the cytosol. Endotoxin Synthesis (myristoyl transferase) (EC 2.3.1.243), encoded by lpxM.
- ADP-L-glycero-D-manno-heptose + KDO(2)-lipid (A) → ADP + H+ + Heptosyl-kdo2-lipidA in the cytosol. Heptosyltransferase I (LPS core synthesis) (EC 2.4), encoded by waaC.
- ADP-L-glycero-D-manno-heptose + Heptosyl-kdo2-lipidA → ADP + H+ + Heptosyl-heptosyl-kdo2-lipidA in the cytosol. Heptosyltransferase II (LPS core synthesis) (EC 2), encoded by waaF.
- ATP + Heptosyl-heptosyl-kdo2-lipidA → ADP + H+ + Phospho-heptosyl-heptosyl-kdo2-lipidA in the cytosol. LPS heptose kinase I (LPS core synthesis), encoded by waaP.
- ADP-L-glycero-D-manno-heptose + Phospho-heptosyl-heptosyl-kdo2-lipidA → ADP + H+ + Heptosyl-phospho-heptosyl-heptosyl-kdo2-lipidA in the cytosol. Heptosyltransferase III (LPS core synthesis), encoded by waaQ.
- ATP [cytosol] + H2O [cytosol] + KDO(2)-lipid (A) [cytosol] → ADP [cytosol] + H+ [cytosol] + KDO(2)-lipid (A) [periplasm] + Phosphate [cytosol]. Lipid A transport via ABC system (periplasm), encoded by msbA.
- ATP [cytosol] + H2O [cytosol] + KDO(2)-lipid (A) [periplasm] → ADP [cytosol] + H+ [cytosol] + KDO(2)-lipid (A) [extracellular space] + Phosphate [cytosol]. Lipid A transport via ABC system (periplasm to extracellular), encoded by lptA and lptB and lptC and lptF and lptG.
- H+ + Hexadecanoate (n-C16:0) + KDO(2)-lipid (A) → H2O + Hepta-acylated KDO(2)-lipid (A) in the extracellular space. Lipid A:hexadecanoate transferase (n-C16:0) (extracellular membrane), encoded by pagP.
- KDO(2)-lipid (A) + Phosphatidylethanolamine (dihexadec-9enoyl, n-C16:1) → 1,2-Diacyl-sn-glycerol (dihexadec-9-enoyl, n-C16:1) + Phosphoethanolamine KDO(2)-lipid (A) in the periplasm. Phosphoethanolamine transferase (c-C16:1), encoded by eptB.
- ATP [cytosol] + Phosphoethanolamine KDO(2)-lipid (A) [periplasm] + H2O [cytosol] → ADP [cytosol] + Phosphoethanolamine KDO(2)-lipid (A) [extracellular space] + H+ [cytosol] + Phosphate [cytosol]. Phosphoethanolamine lipid A transport via ABC system (periplasm to extracellular), encoded by lptA and lptB and lptC and lptF and lptG.
- KDO(2)-lipid (A) + Phosphatidylethanolamine (dioctadec-11-enoyl, n-C18:1) → 1,2-Diacyl-sn-glycerol (dioctadec-11-enoyl, n-C18:1) + Phosphoethanolamine KDO(2)-lipid (A) in the periplasm. Phosphoethanolamine transferase (c-C16:1), encoded by eptB.
- Cis-hexadec-9-enoyl-[acyl-carrier protein] (n-C16:1) + KDO(2)-lipid IV(A) → Acyl carrier protein + KDO(2)-lipid IV(A) with palmitoleoyl in the cytosol. Endotoxin Synthesis (palmitoleoyl ACP), encoded by lpxP.
- KDO(2)-lipid IV(A) with palmitoleoyl + Myristoyl-ACP (n-C14:0ACP) → Acyl carrier protein + Cold adapted KDO(2)-lipid (A) in the cytosol. Endotoxin Synthesis (myristoyl transferase), encoded by lpxM.
- ATP [cytosol] + H2O [cytosol] + Cold adapted KDO(2)-lipid (A) [cytosol] → ADP [cytosol] + H+ [cytosol] + Cold adapted KDO(2)-lipid (A) [periplasm] + Phosphate [cytosol]. Lipid (cold) A transport via ABC system (periplasm), encoded by msbA.
- ATP [cytosol] + H2O [cytosol] + Cold adapted KDO(2)-lipid (A) [periplasm] → ADP [cytosol] + H+ [cytosol] + Cold adapted KDO(2)-lipid (A) [extracellular space] + Phosphate [cytosol]. Cold lipid A transport via ABC system (periplasm to extracellular), encoded by lptA and lptB and lptC and lptF and lptG.
- ATP [cytosol] + H2O [cytosol] + (O16 antigen)x4 core oligosaccharide lipid A [periplasm] → ADP [cytosol] + H+ [cytosol] + (O16 antigen)x4 core oligosaccharide lipid A [extracellular space] + Phosphate [cytosol]. O16 antigen (x4) core oligosaccharide lipid A transport via ABC system (periplasm to extracellular), encoded by lptA and lptB and lptC and lptF and lptG.
- Acetyl-CoA + Rhamanosyl-N-acetylglucosamyl-undecaprenyl diphosphate → O-acetyl-rhamanosyl-N-acetylglucosamyl-undecaprenyl diphosphate + Coenzyme A in the cytosol. Rhamanosyl-N-acetylglucosamyl-undecaprenyl diphosphate O-acetyltransferase (LPS O16 antigen biosynthesis), encoded by wbbJ.
- Galactofuranosyl-glucosyl-O-acetyl-rhamanosyl-N-acetylglucosamyl-undecaprenyl diphosphate + UDPglucose → H+ + O16 antigen undecaprenyl diphosphate + UDP in the cytosol. Glucosyltransferase II (LPS O16 antigen biosynthesis), no gene assigned.
- Sedoheptulose 7-phosphate → D-Glycero-D-manno-heptose 7-phosphate in the cytosol. Sedoheptulose 7-phosphate isomerase (EC 5.3.1.28), encoded by lpcA.
- ATP + D-Glycero-D-manno-heptose 7-phosphate → ADP + D-Glycero-D-manno-heptose 1,7-bisphosphate + H+ in the cytosol. D-glycero-D-manno-heptose 7-phosphate kinase, encoded by rfaE.
- D-Glycero-D-manno-heptose 1,7-bisphosphate + H2O → D-Glycero-D-manno-heptose 1-phosphate + Phosphate in the cytosol. D-glycero-D-manno-heptose 1,7-bisphosphate phosphatase, encoded by gmhB.
- ATP + D-Glycero-D-manno-heptose 1-phosphate + H+ → ADP-D-glycero-D-manno-heptose + Diphosphate in the cytosol. D-glycero-D-manno-hepose 1-phosphate adenyltransferase (EC 2.7.7.70), encoded by rfaE.
- ADP-D-glycero-D-manno-heptose → ADP-L-glycero-D-manno-heptose in the cytosol. ADP-D-glycero-D-manno-heptose epimerase (EC 5.1.3.20), encoded by gmhD.
- Nicotinamide adenine dinucleotide + UDP-D-glucuronate → CO2 + Nicotinamide adenine dinucleotide - reduced + UDP-4-keto-pyranose in the cytosol. UDP-glucuronate C-4'' decarboxylase (EC 1.1.1.305), encoded by arnA.
- L-Glutamate + UDP-4-keto-pyranose ⇌ 2-Oxoglutarate + Uridine 5''-diphospho-{beta}-4-deoxy-4-amino-L-arabinose in the cytosol. UDP-4''-ketopentose:UDP-4-amino-4-deoxy-L-arabinose aminotransferase (EC 2.6.1.87), encoded by arnB.
- 10-Formyltetrahydrofolate + Uridine 5''-diphospho-{beta}-4-deoxy-4-amino-L-arabinose → H+ + 5,6,7,8-Tetrahydrofolate + Uridine 5''-diphospho-{beta}-4-deoxy-4-formamido-L-arabinose in the cytosol. UDP-L-Ara4N formyltransferase (EC 2.1.2.13), encoded by arnA.

Genes: lptA, lptB, lptC, lptF, lptG, gmhD, lpxT, msbA, wzyE, wzzE, wzxE, lpxL, lpxM, lpxP, waaG, rfaE, gmhB, waaP, waaC, waaF, waaQ, pagP, lpxB, kdsB, kdsC, kdsA, arnT, waaA, wbbJ, eptB, lpcA, lpxK, arnA, arnB, lpxD, lpxC, acpP, lpxA, arnE, arnF, arnD, arnC, lpxH